# L-tryptophan:FADH2 oxidoreductase (7-halogenating)
KEGG reaction R09570

Equation
L-Tryptophan + FADH2 + Cl- + Oxygen + H+ <=> 7-Chloro-L-tryptophan + FAD + 2 H2O

Compounds
  H2O (C00001, H2O)
  Oxygen (C00007, O2)
  FAD (C00016, C27H33N9O15P2)
  L-Tryptophan (C00078, C11H12N2O2)
  H+ (C00080, H)
  Cl- (C00698, Cl)
  FADH2 (C01352, C27H35N9O15P2)
  7-Chloro-L-tryptophan (C19687, C11H11ClN2O2)

Substrate-product pairs
  FAD / FADH2 (RC00126)
  L-Tryptophan / 7-Chloro-L-tryptophan (RC00949)

Pathways
  Staurosporine biosynthesis (map00404)
  Metabolic pathways (map01100)
  Biosynthesis of secondary metabolites (map01110)

Modules
  Rebeccamycin biosynthesis, tryptophan => rebeccamycin (M00789)
  Pyrrolnitrin biosynthesis, tryptophan => pyrrolnitrin (M00790)

Enzymes
  tryptophan 7-halogenase (EC 1.14.19.9)

Orthologs
  tryptophan 7-halogenase (prnA, rebH, K14266)

Cross-references
  RHEA: 26497
